Pathway figure: Ca2+-dependent activation of the extracellular signal-regulated kinase (ERK) pathway and of the Nuclear Factor of Activated T-cells (NFAT)
Paper: Endothelial Ca2+ Signaling, Angiogenesis and Vasculogenesis: Just What It Takes to Make a Blood Vessel. Francesco Moccia, et al. Int J Mol Sci. 2019 Aug;20(16):3962. PMC6721072, F2
Text mining of the figure suggests these Homo sapiens genes: PLCG1, INSR, TRPC4, TRPC3, ORAI1

Caption: Ca2+-dependent activation of the extracellular signal-regulated kinase (ERK) pathway and of the Nuclear Factor of Activated T-cells (NFAT). VEGF binding to VEGFR2 triggers an increase in intracellular Ca2+ concentration that may stimulate the ERK1/2 phosphorylation cascade or NFAT nuclear translocation. VEGF-induced endothelial Ca2+ signals may be mediated by multiple Ca2+-entry/release pathways, depending on species and vascular bed. The Ca2+response to VEGF may recruit the Ca2+-dependent PKCβ2 (cPKCβ2), which engages the downstream RAF1–MEK–ERK1/2 cascade to induce gene expression. An increase in [Ca2+]i is required to promote cPKCβ2 translocation to the plasma membrane, where it is activated by DAG. Moreover, VEGF-induced endothelial Ca2+ signals may be sensed by calmodulin (CaM), which in turn activates calcineurin to dephosphorylate NFAT, thereby inducing its nuclear translocation. See , (ERK) and (calcineurin and NFAT) for further details.
